Protein: RCJMB04_5k17
Species: Gallus gallus
Database: PhosphoSitePlus regulatory sites
Protein type: Adaptor/scaffold
UniProt: Q5F3W0

Modified sites with a known effect (2):
- S578 phosphorylation: NRNDSIMsTTPEPPG | function: activity, induced; molecular association, regulation | protein binding: Bcl-10 (induced); MALT1 (induced) | note: switchlike activation of NF-kB | PMID 18086859; 24833394
- S668 phosphorylation: LERPFRPsVTSVGRI | function: molecular association, regulation | protein binding: Bcl-10 (induced); MALT1 (induced) | note: stimulates CBM complex formation, NF-kB activation and IL-2 or IFN-gamma production | PMID 18086859; 21157432
